# hsa-miR-6795-5p

Organism: Homo sapiens
Source: miRTarBase
Content: experimentally tested microRNA to target interactions; genes are those of the organism named

Weak evidence from HITS-CLIP, PMID 19536157 (5):
BEST3, HSD11B1L, SDK2, SH3PXD2A, SLFN12

Weak evidence from HITS-CLIP, PMID 23313552 (2):
SCAMP3, ALPI

Weak evidence from HITS-CLIP, PMID 23824327 (8):
- ACOX1 (acyl-CoA oxidase 1)
- ATL3 (atlastin GTPase 3)
- CNBP (CCHC-type zinc finger nucleic acid binding protein)
- HOXD11 (homeobox D11)
- NMNAT2 (nicotinamide nucleotide adenylyltransferase 2)
- PCDHB2 (protocadherin beta 2)
- PHF7 (PHD finger protein 7)
- TRMT9B (tRNA methyltransferase 9B (putative))

Weak evidence from HITS-CLIP, PMID 24906430 (5):
DNAJC15, EP300, ERBB2, PYGO1, SON

Weak evidence from HITS-CLIP, PMID 27418678 (1):
- TENT4B (terminal nucleotidyltransferase 4B)

Weak evidence from PAR-CLIP, PMID 20371350 (3):
- CERS1 (ceramide synthase 1)
- KDM6B (lysine demethylase 6B)
- RUNX3 (RUNX family transcription factor 3)

Weak evidence from PAR-CLIP, PMID 21572407 (2):
RBFOX2 TNRC18P2

Weak evidence from PAR-CLIP, PMID 22012620 (2):
- PHC1 (polyhomeotic homolog 1)
- HOXA13 (homeobox A13)

Weak evidence from PAR-CLIP, PMID 22100165 (1):
HOXD9

Weak evidence from PAR-CLIP, PMID 23446348 (2):
BAG5 TUBB2A

Weak evidence from PAR-CLIP, PMID 23592263 (68):
AGO2 AIP BBC3 BCAM BCL3 BCL7A BDNF-AS C20orf96 CACNB1 CAVIN1 CCL22 CDCA4 CSTF2 DLGAP3 DUSP7 FN3K GCK GFER HACE1 HIVEP3 JADE2 KBTBD3 KHSRP LASP1 LRP3
MAPK13 MARK2 MEF2D MGAT5B MPLKIP MRE11 MTHFD2 NACC1 NCR3LG1 NFASC NRGN NXPH3 PEDS1 PEDS1-UBE2V1 PHYHIP PISD PLEC PRRT2 PRX QSOX2 RAB11B RCE1 RPRM RREB1 SACK1H
SCARF2 STK11 SUMO1 SYT7 TFAP2B TMEM50A TRIR UBALD1 UBE2V1 UNK USP22 WWP2 ZBTB7A ZDHHC6 ZNF385A ZNF426 ZNF444 ZNF562

Weak evidence from PAR-CLIP, PMID 24398324 (3):
NRBP1 CREB3L2 CCDC50

Weak evidence from PAR-CLIP, PMID 26701625 (27):
USP12, RBM28, GDI1, PHLDA3, ARL4C, MIDN, SMTN, C1D, MAP1S, MAP2K7, CDKN1A, SENP2, DGCR8, TFAP4, FOXJ2, CD276, ZBTB46, SLC2A4RG, RUSF1, PTPN6, CNOT12, CHAC1, YARS1, REXO1, FBXL19,
TCF3, ARHGDIA

Weak evidence from PAR-CLIP, PMID 27292025 (7):
- OSTM1 (osteoclastogenesis associated transmembrane protein 1)
- OTUD4 (OTU deubiquitinase 4)
- CALM1 (calmodulin 1)
- SPCS3 (signal peptidase complex subunit 3)
- TRIP13 (thyroid hormone receptor interactor 13)
- EIF4H (eukaryotic translation initiation factor 4H)
- NEURL1 (neuralized E3 ubiquitin protein ligase 1)
